Compound: N-Acetyl-D-gulosamine
KEGG compound C21049
Also called: 2-Acetamido-2-deoxy-D-gulopyranose

Properties
- Formula: C8H15NO6
- Exact mass: 221.0899
- Mol weight: 221.2078

Cross-references
- PubChem: 254816274
- ChEBI: 182167
- PDB-CCD: LXB[PDBj]
